C1x-C2x:*-*:C1y+C2x-C2y+C2x; C1y-C2y:*-*:C1x+C1x+C1z-C1x+C2x+C1z
KEGG reaction class RC00904 (atom-type changes at the reaction centre, the different atoms and the matched atoms)

Substrate-product pairs:
7-Dehydrocholesterol / Lathosterol
7-Dehydrodesmosterol / 5alpha-Cholesta-7,24-dien-3beta-ol
Episterol / 5-Dehydroepisterol
Delta7-Avenasterol / 5-Dehydroavenasterol

Reactions:
7-Dehydrodesmosterol + Reduced acceptor <=> 5alpha-Cholesta-7,24-dien-3beta-ol + Acceptor (R04667)
Lathosterol + 2 Ferrocytochrome b5 + Oxygen + 2 H+ <=> 7-Dehydrocholesterol + 2 Ferricytochrome b5 + 2 H2O (R07215)
Delta7-Avenasterol + 2 Ferrocytochrome b5 + Oxygen + 2 H+ <=> 5-Dehydroavenasterol + 2 Ferricytochrome b5 + 2 H2O (R07486)
Episterol + 2 Ferrocytochrome b5 + Oxygen + 2 H+ <=> 5-Dehydroepisterol + 2 Ferricytochrome b5 + 2 H2O (R07491)

Pathways:
Steroid biosynthesis (rn00100)
Metabolic pathways (rn01100)
Biosynthesis of secondary metabolites (rn01110)

Orthologs:
Delta7-sterol 5-desaturase [EC:1.14.19.20] (K00227)
